A mathematical model

Compartments: Default (size 1); cytosoler_2_plus_endsuper_ext_leak (size 1); Defaulter_2_plus_endsuper_ext_leak (size 1); Default_leak (size 1); cytosol_leak (size 1); cytosol (size 1); ER (size 0.1)

Species
- thrombin [Default]: initial 0; fixed
- Ca2plus_1 [Default]: initial 0; fixed
- Hisatamine [Default]: initial 0
- Ca2plus_2 [cytosoler_2_plus_endsuper_ext_leak]: initial 0
- Ca2plus_3 [cytosoler_2_plus_endsuper_ext_leak]: initial 0
- Ca2plus_4 [Defaulter_2_plus_endsuper_ext_leak]: initial 0
- Ca2plus_5 [Default_leak]: initial 0
- Ca2plus_6 [cytosol_leak]: initial 0
- thrombin_R [cytosol]: initial 0
- pro_thrombinR [cytosol]: initial 0.05
- thrombinR_active [cytosol]: initial 0
- RGS [cytosol]: initial 0.2
- Inositol [cytosol]: initial 0
- degradation [cytosol]: initial 0
- RGS-Gq_alpha_GTP [cytosol]: symbol RGSGq_alpha_GTP; initial 0
- GTP [cytosol]: initial 50
- Gq_alpha_GTP [cytosol]: initial 0
- GDP [cytosol]: initial 5
- IP3R [cytosol]: initial 0.33
- IP3-IP3R [cytosol]: symbol IP3IP3R; initial 0
- p115RhoGEF [cytosol]: initial 0.25
- RhoGAP [cytosol]: initial 0.15
- DAG [cytosol]: initial 0
- IP3 [cytosol]: initial 0
- Rho-GTP [cytosol]: symbol RhoGTP; initial 0
- PIP2 [cytosol]: initial 10
- PC [cytosol]: initial 0
- Rho-GDP [cytosol]: symbol RhoGDP; initial 0.1
- Ca2plus_CaM [cytosol]: initial 0
- CaM-2Ca2plus [cytosol]: symbol CaM2Ca2plus; initial 0
- CaM-3Ca2plus [cytosol]: symbol CaM3Ca2plus; initial 0
- CaM-4Ca2plus [cytosol]: symbol CaM4Ca2plus; initial 0
- MLCK [cytosol]: initial 0.69
- MLCK_Ca2plus_CaM [cytosol]: initial 0
- MLCK_3Ca2plus_CaM [cytosol]: initial 0
- MLCK_4Ca2plus_CaM [cytosol]: initial 0
- PKC [cytosol]: initial 0.2
- PKC active_3 [cytosol]: symbol PKC_active_3; initial 0
- PKC active_3-CPI-17 [cytosol]: symbol PKC_active_3CPI17; initial 0
- CPI-17-MYPT1_PPase [cytosol]: symbol CPI17MYPT1_PPase; initial 0
- pCPI-17-MYPT1_PPasep [cytosol]: symbol pCPI17MYPT1_PPasep; initial 0
- CPI-17 [cytosol]: symbol CPI17; initial 0.08
- MLC [cytosol]: initial 4.2
- pMLC [cytosol]: initial 0.6
- pCPI-17 [cytosol]: symbol pCPI17; initial 0
- Ca2plus [cytosol]: initial 0.0083
- CaM [cytosol]: initial 20
- G_beta_gamma_2 [cytosol]: initial 0
- PLC_beta [cytosol]: initial 0.57
- Ca2plus_trunsp [cytosol]: initial 20
- Ca2plus_pump [cytosol]: initial 0.08
- G12_alpha_GDP [cytosol]: initial 0
- G12_alpha_GTP [cytosol]: initial 0
- Gq_alpha_GDP [cytosol]: initial 0
- PLC_beta_Gq_alpha_GTP [cytosol]: initial 0
- Ca2plus_trunsp_2Ca2plus [cytosol]: initial 0
- Ca2plus_pump_Ca2plus [cytosol]: initial 0
- ppMLC [cytosol]: initial 0.8
- MYPT1_PPase-pMLC [cytosol]: symbol MYPT1_PPasepMLC; initial 0
- MYPT1_PPase-ppMLC [cytosol]: symbol MYPT1_PPaseppMLC; initial 0
- MLCK-MLC [cytosol]: symbol MLCKMLC; initial 0
- MLCK-pMLC [cytosol]: symbol MLCKpMLC; initial 0
- MLCK_4Ca2plus_CaM_MLC [cytosol]: initial 0
- MLCK_3Ca2plus_CaM_MLC [cytosol]: initial 0
- MLCK_4Ca2plus_CaM_pMLC [cytosol]: initial 0
- MLCK_3Ca2plus_CaM_pMLC [cytosol]: initial 0
- MLCK_2Ca2plus_CaM-MLC [cytosol]: symbol MLCK_2Ca2plus_CaMMLC; initial 0
- MLCK_2Ca2plus_CaM_pMLC [cytosol]: initial 0
- MLCK_Ca2plus_CaM_MLC [cytosol]: initial 0
- MLCK_Ca2plus_CaM_pMLC [cytosol]: initial 0
- PLC_beta_Gq_alpha_GTP_Ca2plus [cytosol]: initial 0
- PKC-Ca2plus_DAG [cytosol]: symbol PKCCa2plus_DAG; initial 0
- PKC-Ca2plus [cytosol]: symbol PKCCa2plus; initial 0
- PLC_beta_Ca2plus [cytosol]: initial 0
- MYPT1_PPase [cytosol]: initial 0.4
- pMYPT1_PPase [cytosol]: initial 0.01
- thrombin_pro_thrombinR [cytosol]: initial 0
- G12_alpha_beta_gamma_1_GDP [cytosol]: initial 0.4
- G12_alpha_beta_gamma_1_GDP-thrombinR active [cytosol]: symbol G12_alpha_beta_gamma_1_GDPthrombinR_active; initial 0
- G_beta_gamma_1 [cytosol]: initial 0
- Gq_alpha_beta_gamma_2_GDP [cytosol]: initial 0.5
- Gq_alpha_beta_gamma_2_GDP-thrombinR active [cytosol]: symbol Gq_alpha_beta_gamma_2_GDPthrombinR_active; initial 0
- p115RhoGEF-G12_alpha_GTP [cytosol]: symbol p115RhoGEFG12_alpha_GTP; initial 0
- p115RhoGEF-G12_alpha_GTP-Rho-GDP [cytosol]: symbol p115RhoGEFG12_alpha_GTPRhoGDP; initial 0
- Rho-GTP-RhoGAP [cytosol]: symbol RhoGTPRhoGAP; initial 0
- PLC_beta_Ca2plus_PIP2 [cytosol]: initial 0
- PLC_beta_Gq_alpha_GTP-Ca2plus_PIP2 [cytosol]: symbol PLC_beta_Gq_alpha_GTPCa2plus_PIP2; initial 0
- MLCK-2Ca2plus_CaM [cytosol]: symbol MLCK2Ca2plus_CaM; initial 0
- pMYPT1_PPase-ppMLC [cytosol]: symbol pMYPT1_PPaseppMLC; initial 0
- pMYPT1_PPase-pMLC [cytosol]: symbol pMYPT1_PPasepMLC; initial 0
- Ca2plus_extleak [cytosol]: initial 4
- Ca2plus_IP3_IP3R [cytosol]: initial 0
- Ca2plus_ext1 [cytosol]: initial 0
- Ca2plus_intleak [cytosol]: initial 0.8
- Ca2plus_int1 [cytosol]: initial 0
- RhoGDI [cytosol]: initial 0.05
- Rho-GDP-RhoGDI [cytosol]: symbol RhoGDPRhoGDI; initial 0
- pROCK [cytosol]: initial 0
- ROCK [cytosol]: initial 0.16
- Rho-GTP-ROCK [cytosol]: symbol RhoGTPROCK; initial 0
- pROCK-MLC [cytosol]: symbol pROCKMLC; initial 0
- pROCK-pMLC [cytosol]: symbol pROCKpMLC; initial 0
- Rho-GTP-ROCK-MLC [cytosol]: symbol RhoGTPROCKMLC; initial 0
- Rho-GTP-ROCK-pMLC [cytosol]: symbol RhoGTPROCKpMLC; initial 0
- pROCK-MYPT1_PPase [cytosol]: symbol pROCKMYPT1_PPase; initial 0
- Rho-GTP-ROCK-MYPT1_PPase [cytosol]: symbol RhoGTPROCKMYPT1_PPase; initial 0
- VEGF [cytosol]: initial 0.02
- VEGFR2 [cytosol]: initial 0.02
- VEGF-VEGFR2 [cytosol]: symbol VEGFVEGFR2; initial 0
- VEGF-VEGFR2-2 [cytosol]: symbol VEGFVEGFR22; initial 0
- VEGF-pVEGFR2-2 [cytosol]: symbol VEGFpVEGFR22; initial 0
- VEGF-pVEGFR2-2-Shc [cytosol]: symbol VEGFpVEGFR22Shc; initial 0
- VEGF-pVEGFR2-2-pShc [cytosol]: symbol VEGFpVEGFR22pShc; initial 0
- pShc [cytosol]: initial 0
- pShc-SHP [cytosol]: symbol pShcSHP; initial 0
- SHP [cytosol]: initial 0.25
- Grb2 [cytosol]: initial 0.15
- VEGF-pVEGFR2-2-pShc-Grb2 [cytosol]: symbol VEGFpVEGFR22pShcGrb2; initial 0
- Sos [cytosol]: initial 0.12
- VEGF-pVEGFR2-2-pShc-Grb2-SOS [cytosol]: symbol VEGFpVEGFR22pShcGrb2SOS; initial 0
- Grb2-Sos [cytosol]: symbol Grb2Sos; initial 0
- RasGDP [cytosol]: initial 0.5
- VEGF-pVEGFR2-2-pShc-Grb2-SOS-RasGDP [cytosol]: symbol VEGFpVEGFR22pShcGrb2SOSRasGDP; initial 0
- VEGF-pVEGFR2-2-Grb2 [cytosol]: symbol VEGFpVEGFR22Grb2; initial 0
- VEGF-pVEGFR2-2-Grb2-SOS [cytosol]: symbol VEGFpVEGFR22Grb2SOS; initial 0
- VEGF-pVEGFR2-2-Grb2-SOS-RasGDP [cytosol]: symbol VEGFpVEGFR22Grb2SOSRasGDP; initial 0
- Shc [cytosol]: initial 0.5
- RasGTP [cytosol]: initial 0
- Raf [cytosol]: initial 0.5
- RasGTP-Raf [cytosol]: symbol RasGTPRaf; initial 0
- pRaf [cytosol]: initial 0
- MEK [cytosol]: initial 0.05
- pRaf-MEK [cytosol]: symbol pRafMEK; initial 0
- pMEK [cytosol]: initial 0
- pRaf-pMEK [cytosol]: symbol pRafpMEK; initial 0
- ppMEK [cytosol]: initial 0
- ERK [cytosol]: initial 0.05
- ppMEK-ERK [cytosol]: symbol ppMEKERK; initial 0
- pERK [cytosol]: initial 0
- ppMEK-pERK [cytosol]: symbol ppMEKpERK; initial 0
- ppERK [cytosol]: initial 0
- Pase [cytosol]: initial 0.5
- pRaf-Pase [cytosol]: symbol pRafPase; initial 0
- PP2A [cytosol]: initial 0.02
- ppMEK-PP2A [cytosol]: symbol ppMEKPP2A; initial 0
- pMEK-PP2A [cytosol]: symbol pMEKPP2A; initial 0
- MKP3 [cytosol]: initial 0.01
- ppERK-MKP3 [cytosol]: symbol ppERKMKP3; initial 0
- pERK-MKP3 [cytosol]: symbol pERKMKP3; initial 0
- ppERK-MLCK [cytosol]: symbol ppERKMLCK; initial 0
- RasGAP [cytosol]: initial 0.8
- RasGTP-RasGAP [cytosol]: symbol RasGTPRasGAP; initial 0
- pMLCK [cytosol]: initial 0
- ppERK-pMLCK [cytosol]: symbol ppERKpMLCK; initial 0
- ppMLCK [cytosol]: initial 0
- ppMLCK-MLC [cytosol]: symbol ppMLCKMLC; initial 0
- ppMLCK-pMLC [cytosol]: symbol ppMLCKpMLC; initial 0
- PLC_gamma [cytosol]: initial 0.57
- PLC_gamma-Ca2plus [cytosol]: symbol PLC_gammaCa2plus; initial 0
- PLC_gamma-Ca2plus_PIP2 [cytosol]: symbol PLC_gammaCa2plus_PIP2; initial 0
- VEGF-pVEGFR2-2-PLC_gamma-Ca2plus [cytosol]: symbol VEGFpVEGFR22PLC_gammaCa2plus; initial 0
- VEGF-pVEGFR2-2-PLC_gamma-Ca2plus_PIP2 [cytosol]: symbol VEGFpVEGFR22PLC_gammaCa2plus_PIP2; initial 0
- VEGF-pVEGFR2-2-PLC_gamma [cytosol]: symbol VEGFpVEGFR22PLC_gamma; initial 0
- eNOS [cytosol]: initial 0.33
- PKC-Ca2plus_eNOS [cytosol]: symbol PKCCa2plus_eNOS; initial 0
- eNOS-active [cytosol]: symbol eNOSactive; initial 0
- NO [cytosol]: initial 0
- GC [cytosol]: initial 0.05
- NO-GC [cytosol]: symbol NOGC; initial 0
- NO-GC-GTP [cytosol]: symbol NOGCGTP; initial 0
- cGMP [cytosol]: initial 0
- PKG [cytosol]: initial 0.015
- cGMP-PKG [cytosol]: symbol cGMPPKG; initial 0
- PKG-active [cytosol]: symbol PKGactive; initial 0
- PKG-Raf [cytosol]: symbol PKGRaf; initial 0
- L-Arg [cytosol]: symbol LArg; initial 0.55
- eNOS-active-L-Arg [cytosol]: symbol eNOSactiveLArg; initial 0
- L-Cit [cytosol]: symbol LCit; initial 0
- NO1 [cytosol]: initial 0
- NO2 [cytosol]: initial 0
- NO3 [cytosol]: initial 0
- ppERK-pMLCK-MLC [cytosol]: symbol ppERKpMLCKMLC; initial 0
- ppERK-pMLCK-pMLC [cytosol]: symbol ppERKpMLCKpMLC; initial 0
- ppERK-VEGF-pVEGFR2-2-pShc-Grb2-SOS [cytosol]: symbol ppERKVEGFpVEGFR22pShcGrb2SOS; initial 0
- pSOS [cytosol]: initial 0
- ppERK-VEGF-pVEGFR2-2-Grb2-SOS [cytosol]: symbol ppERKVEGFpVEGFR22Grb2SOS; initial 0
- H1R [cytosol]: initial 0.35
- Histamine-H1R [cytosol]: symbol HistamineH1R; initial 0
- H1R-active [cytosol]: symbol H1Ractive; initial 0
- G_sub_q_endsub_alpha_beta_gamma_2_GDP-H1R-active [cytosol]: symbol G_sub_q_endsub_alpha_beta_gamma_2_GDPH1Ractive; initial 0
- PKG-ROCK [cytosol]: symbol PKGROCK; initial 0
- Ca2plus_store [ER]: initial 0

Reactions
1. 002: thrombin_pro_thrombinR [cytosol] => thrombinR_active [cytosol] + thrombin [Default]
   rate = kcat * thrombin_pro_thrombinR
   with kcat = 0.8
2. 003: thrombinR_active [cytosol] + G12_alpha_beta_gamma_1_GDP [cytosol] <=> G12_alpha_beta_gamma_1_GDP-thrombinR active [cytosol]
   rate = kf * thrombinR_active * G12_alpha_beta_gamma_1_GDP - kb * G12_alpha_beta_gamma_1_GDPthrombinR_active
   with kf = 0.6, kb = 0.0006
3. 004: G12_alpha_beta_gamma_1_GDP-thrombinR active [cytosol] + GTP [cytosol] => G_beta_gamma_1 [cytosol] + G12_alpha_GTP [cytosol] + GTP [cytosol] + thrombin_R [cytosol]
   rate = kf * G12_alpha_beta_gamma_1_GDPthrombinR_active * GTP
   with kf = 0.1
4. 006: Gq_alpha_beta_gamma_2_GDP-thrombinR active [cytosol] + GTP [cytosol] <=> thrombin_R [cytosol] + GDP [cytosol] + Gq_alpha_GTP [cytosol] + G_beta_gamma_2 [cytosol]
   rate = kf * Gq_alpha_beta_gamma_2_GDPthrombinR_active * GTP - kb * thrombin_R * GDP * Gq_alpha_GTP * G_beta_gamma_2
   with kf = 0.08, kb = 0
5. 005: thrombinR_active [cytosol] + Gq_alpha_beta_gamma_2_GDP [cytosol] <=> Gq_alpha_beta_gamma_2_GDP-thrombinR active [cytosol]
   rate = kf * thrombinR_active * Gq_alpha_beta_gamma_2_GDP - kb * Gq_alpha_beta_gamma_2_GDPthrombinR_active
   with kb = 0.006, kf = 0.68
6. 007: RGS [cytosol] + Gq_alpha_GTP [cytosol] <=> RGS-Gq_alpha_GTP [cytosol]
   rate = kf * RGS * Gq_alpha_GTP - kb * RGSGq_alpha_GTP
   with kf = 0.8, kb = 1e-05
7. 009: thrombinR_active [cytosol] <=> degradation [cytosol]
   rate = kf * thrombinR_active - kb * degradation
   with kf = 0.002, kb = 0
8. 012: G_beta_gamma_1 [cytosol] + G12_alpha_GDP [cytosol] <=> G12_alpha_beta_gamma_1_GDP [cytosol]
   rate = kf * G_beta_gamma_1 * G12_alpha_GDP - kb * G12_alpha_beta_gamma_1_GDP
   with kf = 0.01, kb = 0
9. 011: Gq_alpha_GTP [cytosol] <=> Gq_alpha_GDP [cytosol]
   rate = kf * Gq_alpha_GTP - kb * Gq_alpha_GDP
   with kf = 0.0133, kb = 0
10. 013: G_beta_gamma_2 [cytosol] + Gq_alpha_GDP [cytosol] <=> Gq_alpha_beta_gamma_2_GDP [cytosol]
   rate = kf * G_beta_gamma_2 * Gq_alpha_GDP - kb * Gq_alpha_beta_gamma_2_GDP
   with kf = 0.01, kb = 0
11. 014: p115RhoGEF [cytosol] + G12_alpha_GTP [cytosol] <=> p115RhoGEF-G12_alpha_GTP [cytosol]
   rate = kf * p115RhoGEF * G12_alpha_GTP - kb * p115RhoGEFG12_alpha_GTP
   with kf = 1, kb = 0.1
12. 016: Rho-GDP [cytosol] + p115RhoGEF-G12_alpha_GTP [cytosol] <=> p115RhoGEF-G12_alpha_GTP-Rho-GDP [cytosol]
   rate = kf * RhoGDP * p115RhoGEFG12_alpha_GTP - kb * p115RhoGEFG12_alpha_GTPRhoGDP
   with kf = 7.6, kb = 0.001
13. 017: p115RhoGEF-G12_alpha_GTP-Rho-GDP [cytosol] => Rho-GTP [cytosol] + p115RhoGEF-G12_alpha_GTP [cytosol]
   rate = kcat * p115RhoGEFG12_alpha_GTPRhoGDP
   with kcat = 0.07
14. 018: Rho-GTP [cytosol] + RhoGAP [cytosol] <=> Rho-GTP-RhoGAP [cytosol]
   rate = kf * RhoGTP * RhoGAP - kb * RhoGTPRhoGAP
   with kf = 0.0008, kb = 0.0001
15. 019: Rho-GTP-RhoGAP [cytosol] => Rho-GDP [cytosol] + RhoGAP [cytosol]
   rate = kcat * RhoGTPRhoGAP
   with kcat = 0.08
16. 015: p115RhoGEF-G12_alpha_GTP [cytosol] <=> G12_alpha_GDP [cytosol] + p115RhoGEF [cytosol]
   rate = kf * p115RhoGEFG12_alpha_GTP - kb * G12_alpha_GDP * p115RhoGEF
   with kf = 0.0117, kb = 0
17. 020: Rho-GTP [cytosol] => Rho-GDP [cytosol]
   rate = kcat * RhoGTP
   with kcat = 0.0003667
18. 025: PLC_beta [cytosol] + Ca2plus [cytosol] <=> PLC_beta_Ca2plus [cytosol]
   rate = kf * PLC_beta * Ca2plus - kb * PLC_beta_Ca2plus
   with kf = 0.8, kb = 0.001
19. 028: PLC_beta_Ca2plus [cytosol] + Gq_alpha_GTP [cytosol] <=> PLC_beta_Gq_alpha_GTP_Ca2plus [cytosol]
   rate = kf * PLC_beta_Ca2plus * Gq_alpha_GTP - kb * PLC_beta_Gq_alpha_GTP_Ca2plus
   with kf = 1, kb = 1e-05
20. 026: PLC_beta_Ca2plus [cytosol] + PIP2 [cytosol] <=> PLC_beta_Ca2plus_PIP2 [cytosol]
   rate = kf * PLC_beta_Ca2plus * PIP2 - kb * PLC_beta_Ca2plus_PIP2
   with kf = 0.8, kb = 0.0001
21. 027: PLC_beta_Ca2plus_PIP2 [cytosol] => IP3 [cytosol] + PLC_beta_Ca2plus [cytosol] + DAG [cytosol]
   rate = kcat * PLC_beta_Ca2plus_PIP2
   with kcat = 0.8
22. 029: PLC_beta_Gq_alpha_GTP_Ca2plus [cytosol] + PIP2 [cytosol] <=> PLC_beta_Gq_alpha_GTP-Ca2plus_PIP2 [cytosol]
   rate = kf * PLC_beta_Gq_alpha_GTP_Ca2plus * PIP2 - kb * PLC_beta_Gq_alpha_GTPCa2plus_PIP2
   with kf = 0.7, kb = 0.0004
23. 030: PLC_beta_Gq_alpha_GTP-Ca2plus_PIP2 [cytosol] => PLC_beta_Gq_alpha_GTP_Ca2plus [cytosol] + IP3 [cytosol] + DAG [cytosol]
   rate = kcat * PLC_beta_Gq_alpha_GTPCa2plus_PIP2
   with kcat = 0.68
24. 031: PLC_beta [cytosol] + Gq_alpha_GTP [cytosol] <=> PLC_beta_Gq_alpha_GTP [cytosol]
   rate = kf * PLC_beta * Gq_alpha_GTP - kb * PLC_beta_Gq_alpha_GTP
   with kf = 1.5201, kb = 0.5
25. 032: PLC_beta_Gq_alpha_GTP [cytosol] + Ca2plus [cytosol] <=> PLC_beta_Gq_alpha_GTP_Ca2plus [cytosol]
   rate = kf * PLC_beta_Gq_alpha_GTP * Ca2plus - kb * PLC_beta_Gq_alpha_GTP_Ca2plus
   with kf = 1.6, kb = 0.1
26. 033: PLC_beta_Gq_alpha_GTP_Ca2plus [cytosol] <=> Gq_alpha_GDP [cytosol] + PLC_beta_Ca2plus [cytosol]
   rate = kf * PLC_beta_Gq_alpha_GTP_Ca2plus - kb * Gq_alpha_GDP * PLC_beta_Ca2plus
   with kf = 0.0133, kb = 0
27. 034: DAG [cytosol] <=> PC [cytosol]
   rate = kf * DAG - kb * PC
   with kf = 0.15, kb = 0
28. 035: IP3 [cytosol] <=> Inositol [cytosol]
   rate = kf * IP3 - kb * Inositol
   with kf = 0.01, kb = 0
29. 036: IP3R [cytosol] + IP3 [cytosol] + IP3 [cytosol] + IP3 [cytosol] <=> IP3-IP3R [cytosol]
   rate = kf * IP3R * IP3 * IP3 * IP3 - kb * IP3IP3R
   with kf = 0.5, kb = 10
30. 043: Ca2plus_pump [cytosol] + Ca2plus [cytosol] <=> Ca2plus_pump_Ca2plus [cytosol]
   rate = kf * Ca2plus_pump * Ca2plus - kb * Ca2plus_pump_Ca2plus
   with kf = 6, kb = 0.0001
31. 044: Ca2plus_pump_Ca2plus [cytosol] => Ca2plus_pump [cytosol] + Ca2plus_1 [Default]
   rate = kcat * Ca2plus_pump_Ca2plus
   with kcat = 10
32. 045: Ca2plus [cytosol] + Ca2plus [cytosol] + Ca2plus_trunsp [cytosol] <=> Ca2plus_trunsp_2Ca2plus [cytosol]
   rate = kf * Ca2plus * Ca2plus * Ca2plus_trunsp - kb * Ca2plus_trunsp_2Ca2plus
   with kf = 10, kb = 0.3
33. 046: Ca2plus_trunsp_2Ca2plus [cytosol] + Ca2plus_trunsp [cytosol] <=> Ca2plus_store [ER]
   rate = kf * Ca2plus_trunsp_2Ca2plus * Ca2plus_trunsp - kb * Ca2plus_store
   with kf = 5, kb = 1
34. 047: CaM [cytosol] + Ca2plus [cytosol] <=> Ca2plus_CaM [cytosol]
   rate = kf * CaM * Ca2plus - kb * Ca2plus_CaM
   with kf = 10, kb = 45
35. 051: Ca2plus_CaM [cytosol] + MLCK [cytosol] <=> MLCK_Ca2plus_CaM [cytosol]
   rate = kf * Ca2plus_CaM * MLCK - kb * MLCK_Ca2plus_CaM
   with kf = 0.03, kb = 0.08
36. 048: Ca2plus_CaM [cytosol] + Ca2plus [cytosol] <=> CaM-2Ca2plus [cytosol]
   rate = kf * Ca2plus_CaM * Ca2plus - kb * CaM2Ca2plus
   with kf = 8, kb = 40
37. 049: CaM-2Ca2plus [cytosol] + Ca2plus [cytosol] <=> CaM-3Ca2plus [cytosol]
   rate = kf * CaM2Ca2plus * Ca2plus - kb * CaM3Ca2plus
   with kf = 10, kb = 170
38. 050: CaM-3Ca2plus [cytosol] + Ca2plus [cytosol] <=> CaM-4Ca2plus [cytosol]
   rate = kf * CaM3Ca2plus * Ca2plus - kb * CaM4Ca2plus
   with kf = 10, kb = 500
39. 052: CaM-2Ca2plus [cytosol] + MLCK [cytosol] <=> MLCK-2Ca2plus_CaM [cytosol]
   rate = kf * CaM2Ca2plus * MLCK - kb * MLCK2Ca2plus_CaM
   with kf = 0.04, kb = 0.15
40. 053: CaM-3Ca2plus [cytosol] + MLCK [cytosol] <=> MLCK_3Ca2plus_CaM [cytosol]
   rate = kf * CaM3Ca2plus * MLCK - kb * MLCK_3Ca2plus_CaM
   with kf = 1, kb = 0.0007
41. 054: CaM-4Ca2plus [cytosol] + MLCK [cytosol] <=> MLCK_4Ca2plus_CaM [cytosol]
   rate = kf * CaM4Ca2plus * MLCK - kb * MLCK_4Ca2plus_CaM
   with kf = 10, kb = 0.01
42. 055: PKC [cytosol] + Ca2plus [cytosol] <=> PKC-Ca2plus [cytosol]
   rate = kf * PKC * Ca2plus - kb * PKCCa2plus
   with kf = 0.3, kb = 0.01
43. 056: PKC-Ca2plus [cytosol] + DAG [cytosol] <=> PKC-Ca2plus_DAG [cytosol]
   rate = kf * PKCCa2plus * DAG - kb * PKCCa2plus_DAG
   with kf = 0.3, kb = 0.001
44. 057: PKC-Ca2plus_DAG [cytosol] <=> PKC active_3 [cytosol]
   rate = kf * PKCCa2plus_DAG - kb * PKC_active_3
   with kf = 1.78, kb = 0.01
45. 058: PKC active_3 [cytosol] <=> degradation [cytosol]
   rate = kf * PKC_active_3 - kb * degradation
   with kf = 0.000463, kb = 0
46. 059: PKC active_3 [cytosol] + CPI-17 [cytosol] <=> PKC active_3-CPI-17 [cytosol]
   rate = kf * PKC_active_3 * CPI17 - kb * PKC_active_3CPI17
   with kf = 3.2, kb = 0.01
47. 060: PKC active_3-CPI-17 [cytosol] => PKC active_3 [cytosol] + pCPI-17 [cytosol]
   rate = kcat * PKC_active_3CPI17
   with kcat = 1.68
48. 061: pCPI-17 [cytosol] <=> CPI-17 [cytosol]
   rate = kf * pCPI17 - kb * CPI17
   with kf = 0.5, kb = 0.001
49. 062: MYPT1_PPase [cytosol] + pCPI-17 [cytosol] <=> pCPI-17-MYPT1_PPasep [cytosol]
   rate = kf * MYPT1_PPase * pCPI17 - kb * pCPI17MYPT1_PPasep
   with kf = 7.2, kb = 0.62
50. 063: MYPT1_PPase [cytosol] + CPI-17 [cytosol] <=> CPI-17-MYPT1_PPase [cytosol]
   rate = kf * MYPT1_PPase * CPI17 - kb * CPI17MYPT1_PPase
   with kf = 0.01, kb = 0.001
51. 064: pCPI-17-MYPT1_PPasep [cytosol] <=> CPI-17-MYPT1_PPase [cytosol]
   rate = kf * pCPI17MYPT1_PPasep - kb * CPI17MYPT1_PPase
   with kf = 0.005, kb = 0.001
52. 065: MLC [cytosol] + pROCK [cytosol] <=> pROCK-MLC [cytosol]
   rate = kf * MLC * pROCK - kb * pROCKMLC
   with kf = 2.02, kb = 0.001
53. 066: pROCK-MLC [cytosol] => pMLC [cytosol] + pROCK [cytosol]
   rate = kcat * pROCKMLC
   with kcat = 1.35
54. 067: pMLC [cytosol] + pROCK [cytosol] <=> pROCK-pMLC [cytosol]
   rate = kf * pMLC * pROCK - kb * pROCKpMLC
   with kf = 1.38, kb = 0.001
55. 068: pROCK-pMLC [cytosol] => pROCK [cytosol] + ppMLC [cytosol]
   rate = kcat * pROCKpMLC
   with kcat = 0.07
56. 069: MLC [cytosol] + Rho-GTP-ROCK [cytosol] <=> Rho-GTP-ROCK-MLC [cytosol]
   rate = kf * MLC * RhoGTPROCK - kb * RhoGTPROCKMLC
   with kf = 0.05, kb = 0.0001
57. 070: Rho-GTP-ROCK-MLC [cytosol] => pMLC [cytosol] + Rho-GTP-ROCK [cytosol]
   rate = kcat * RhoGTPROCKMLC
   with kcat = 0.06
58. 071: pMLC [cytosol] + Rho-GTP-ROCK [cytosol] <=> Rho-GTP-ROCK-pMLC [cytosol]
   rate = kf * pMLC * RhoGTPROCK - kb * RhoGTPROCKpMLC
   with kf = 1.36, kb = 0.0002
59. 072: Rho-GTP-ROCK-pMLC [cytosol] => ppMLC [cytosol] + Rho-GTP-ROCK [cytosol]
   rate = kcat * RhoGTPROCKpMLC
   with kcat = 1.6
60. 073: MLCK_Ca2plus_CaM [cytosol] + MLC [cytosol] <=> MLCK_Ca2plus_CaM_MLC [cytosol]
   rate = kf * MLCK_Ca2plus_CaM * MLC - kb * MLCK_Ca2plus_CaM_MLC
   with kf = 0.8, kb = 0.0001
61. 074: MLCK_Ca2plus_CaM_MLC [cytosol] => MLCK_Ca2plus_CaM [cytosol] + pMLC [cytosol]
   rate = kcat * MLCK_Ca2plus_CaM_MLC
   with kcat = 0.35
62. 075: MLCK_Ca2plus_CaM [cytosol] + pMLC [cytosol] <=> MLCK_Ca2plus_CaM_pMLC [cytosol]
   rate = kf * MLCK_Ca2plus_CaM * pMLC - kb * MLCK_Ca2plus_CaM_pMLC
   with kf = 0.082, kb = 0.0001

This is Wei2011_MLCactivationPathway_EndothelialPermeability (BioModels MODEL1102210000).

Publication: PMID 21756365

This model is from the article:
An Integrated Mathematical Model of Thrombin-, Histamine-and VEGF-Mediated Signalling in Endothelial Permeability.
Wei X, Han B, Zhang J, Liu X, Tan C, Jiang Y, Low B, Tidor B, Chen Y. BMC Syst Biol. 2011 Jul 15;5:112. 21756365 ,
Abstract:
Endothelial permeability is involved in injury, inflammation, diabetes and cancer. It is partly regulated by the thrombin-, histamine-, and VEGF-mediated myosin-light-chain (MLC) activation pathways. While these pathways have been investigated, questions such as temporal effects and the dynamics of multi-mediator regulation remain to be fully studied. Mathematical modeling of these pathways facilitates such studies. Based on the published ordinary differential equation models of the pathway components, we developed an integrated model of thrombin-, histamine-, and VEGF-mediated MLC activation pathways. RESULTS:
Our model was validated against experimental data for calcium release and thrombin-, histamine-, and VEGF-mediated MLC activation. The simulated effects of PAR-1, Rho GTPase, ROCK, VEGF and VEGFR2 over-expression on MLC activation, and the collective modulation by thrombin and histamine are consistent with experimental findings. Our model was used to predict enhanced MLC activation by CPI-17 over-expression and by synergistic action of thrombin and VEGF at low mediator levels. These may have impact in endothelial permeability and metastasis in cancer patients with blood coagulation. CONCLUSION:
Our model was validated against a number of experimental findings and the observed synergistic effects of low concentrations of thrombin and histamine in mediating the activation of MLC. It can be used to predict the effects of altered pathway components, collective actions of multiple mediators and the potential impact to various diseases. Similar to the published models of other pathways, our model can potentially be used to identify important disease genes through sensitivity analysis of signalling components. (part 1 of 2)